Organism: Buchnera aphidicola subsp. Acyrthosiphon pisum (strain Tuc7)

Sub-pathway: 5-formamido-1-(5-phospho-D-ribosyl)imidazole-4-carboxamide from 5-amino-1-(5-phospho-D-ribosyl)imidazole-4-carboxamide (10-formyl THF route)
Step 1 of 1: Bifunctional purine biosynthesis protein PurH, gene purH (BUAPTUC7_031), UniProt B8D6U7, EC 2.1.2.3, 3.5.4.10
  (6R)-10-formyltetrahydrofolate + 5-amino-1-(5-phospho-beta-D-ribosyl)imidazole-4-carboxamide = 5-formamido-1-(5-phospho-D-ribosyl)imidazole-4-carboxamide + (6S)-5,6,7,8-tetrahydrofolate [RHEA:22192]
  IMP + H2O = 5-formamido-1-(5-phospho-D-ribosyl)imidazole-4-carboxamide [RHEA:18445]
  Evidence for the pathway: by sequence model

Sub-pathway: IMP from 5-formamido-1-(5-phospho-D-ribosyl)imidazole-4-carboxamide
Step 1 of 1: Bifunctional purine biosynthesis protein PurH, gene purH (BUAPTUC7_031), UniProt B8D6U7, EC 2.1.2.3, 3.5.4.10
  (6R)-10-formyltetrahydrofolate + 5-amino-1-(5-phospho-beta-D-ribosyl)imidazole-4-carboxamide = 5-formamido-1-(5-phospho-D-ribosyl)imidazole-4-carboxamide + (6S)-5,6,7,8-tetrahydrofolate [RHEA:22192]
  IMP + H2O = 5-formamido-1-(5-phospho-D-ribosyl)imidazole-4-carboxamide [RHEA:18445]
  Evidence for the pathway: by sequence model

Pathway: IMP biosynthesis via de novo pathway (purine metabolism) in Buchnera aphidicola subsp. Acyrthosiphon pisum (strain Tuc7).
